Molecular framework for hormone- and age-mediated adventitious root (AR) formation in cuttings
Adventitious Root Formation in Cuttings: Insights from Arabidopsis and Prospects for Woody Plants. Peipei Liu, et al. Biomolecules. 2025 Aug;15(8). PMC12383696, F1

The molecular framework for hormone- and age-mediated adventitious root (AR) formation in cuttings. MicroRNA 156 (miR156), the hub regulator of juvenility, regulates the jasmonic acid (JA)-mediated wound signaling pathway, subsequently promoting auxin synthesis in angiosperms. DAL1, an age marker gene in gymnosperms, might be involved in AR formation by modulating auxin behavior. JA, acting as a wound signal, directly promotes auxin synthesis to enhance AR formation in cuttings. Under stress conditions, JA and ABA collaboratively amplify ABA signals to protect rooting in cuttings

Candidate Homo sapiens genes, from OCR of the figure and alias matching: EPB41L3, FABP4, GTF3A, TFAP2A, HBS1L
